ESA1 (SGD:S000005770)
Organism: Saccharomyces cerevisiae S288C
Type: Gene Ontology causal activity model

Annotated activities:
- ESA1 has histone H4 acetyltransferase activity [PMID 12110674]
- ESA1 has histone acetyltransferase activity [PMID 17274630]
- ESA1 has histone crotonyltransferase activity [PMID 31699900]
- ESA1 acts in positive regulation of transcription elongation by RNA polymerase II [PMID 19822662]
- ESA1 acts in regulation of cell cycle [PMID 10082517]
- ESA1 acts in rDNA heterochromatin formation [PMID 16436512]
- ESA1 acts in DNA repair [PMID 16135807]
- ESA1 acts in positive regulation of macroautophagy [PMID 22539722]
- ESA1 acts in regulation of transcription by RNA polymerase II [PMID 11036083]
- ESA1 acts in DNA-templated transcription elongation [PMID 15949446]
- ESA1 has protein N-acetyltransferase activity [PMID 23050233]
- ESA1 has transcription coregulator activity [PMID 31699900]
- ESA1 has zinc ion binding [PMID 30358795]
Other statements:
- ESA1 (located in chromatin) [PMID 10911987]
- ESA1 (part of NuA4 histone acetyltransferase complex) [PMID 15485911]
- ESA1 (part of piccolo histone acetyltransferase complex) [PMID 12782659]